PAU1 (SGD:S000003759)
Organism: Saccharomyces cerevisiae S288C
Type: Gene Ontology causal activity model

Annotated activities:
- PAU1 has no recorded molecular function [no data found: GO_REF:0000015]
- PAU1 has no recorded biological process [no data found: GO_REF:0000015]
Other statements:
- PAU1 (located in fungal-type vacuole) [high throughput direct assay: PMID 26928762]